Pathway figure: Active methyl cycle and catabolism of glycine betaine in S
Paper: An Orphan LuxR Homolog of Sinorhizobium meliloti Affects Stress Adaptation and Competition for Nodulation . Arati V. Patankar, et al. Appl Environ Microbiol. 2009 Feb;75(4):946-955. PMC2643561, F2

Caption: Active methyl cycle and catabolism of glycine betaine in S. meliloti. Cyclic synthesis of methionine to produce the potent methyl donor SAM is known as the active methyl cycle. In S. meliloti, methionine generated from either methyl tetrahydrofolate or glycine betaine is converted to SAM, which, after sequential demethylations, regenerates homocysteine. The production of methionine from glycine betaine also yields dimethylglycine and is the first step of the catabolic degradation pathway of glycine betaine to pyruvate. The pathway and its associated genes are adapted from information provided by the KEGG database, the S. meliloti Rm1021 genome sequence, Barra et al., and Smith et al. (, , ). M-THF, methyl tetrahydrofolate; THF, tetrahydrofolate; 5,10-M-THF, N5,N10-methylene tetrahydrofolate.
